A biochemical reaction

Equation
6-(L-Cystein-S-yl)-6-deoxy-5'-guanylate + H2O <=> 6-Thioguanosine monophosphate + Pyruvate + Ammonia

This reaction is 6-(L-cystein-S-yl)-6-deoxy-5'-guanylate 6-thio-5'-guanylate-lyase (deaminating; pyruvate-forming).
KEGG reaction R13697

Enzymes
- 6-(L-cystein-S-yl)-6-deoxy-5'-guanylate lyase (EC 4.4.1.46)

Comment
- multi-step reaction (see R13696+R11099+R11100)
